Pathway figure: The intrinsic apoptotic pathway in breast cancer cells lacking Cdk5
Paper: Loss of Cdk5 in breast cancer cells promotes ROS-mediated cell death through dysregulation of the mitochondrial permeability transition pore. Saranya NavaneethaKrishnan, et al. Oncogene. 2018;37(13):1788-1804. PMC5874258, F9
Text mining of the figure suggests these Homo sapiens genes: CASP7, CASP4, CASP8, CASP2, CASP5, CASP6, CASP3, CASP9, CASP10, CDK5, CASP14, PPP3R1, PPP3CB, PPP3R2, CA2, CASP1, CASP12, PPP3CA, PPP3CC

Caption: Model for the intrinsic apoptotic pathway in breast cancer cells lacking Cdk5. Loss of Cdk5 in breast cancer cells causes opening of the mPTP, followed by mitochondrial depolarization and ROS increase, which leads to the activation of caspases and cell death. Opening of the mPTP and subsequent mitochondrial depolarization in cells lacking Cdk5 also results in calcium release and calcineurin activation that causes dephosphorylation of DRP1 at S637, which accompanies mitochondrial fragmentation in breast cancer cells lacking Cdk5
